Transcription factor: MIER1 (MIER1 transcriptional regulator)
Species: Homo sapiens
Database: CollecTRI
Content: signed transcription factor to target gene interactions collected from curated and text-mined resources

Targets with no sign in the literature, counted as activated by default (1):
- APOF (apolipoprotein F): ExTRI; PMID 24211198
